Pathway figure: Cascade of effects resulting from the release of IL-33 under the action of endothelial injury and other factors
Paper: Endothelial cell dynamics in sepsis-induced acute lung injury and acute respiratory distress syndrome: pathogenesis and therapeutic implications. Xinyu Qiao, et al. Cell Commun Signal. 2024;22(NA). PMC11046830, F4
Possible Homo sapiens genes, matched automatically to the figure's text: IL33, ST2, VCAM1, CD4, CCL1, MPO, STAT3, MMP2, MMP9

Caption: The cascade of effects resulting from the release of IL-33 under the action of endothelial injury and other factors. Initially expressed within the nucleus, endogenous IL-33 expression is upregulated by endothelial injury and other stimuli, leading to the release of a significant amount of IL-33 outside the cell. Extracellular IL-33 binds to its receptor ST2, initiating downstream signaling events such as NF-κB and MAP kinase activation. Damaged endothelial cells promote the transition of neutrophils into pro-inflammatory and pro-coagulant phenotypes. Neutrophils release neutrophil extracellular traps (NETs), which further exacerbate neutrophil phenotypic transformation and enhance endothelial permeability through the MPO/H2O2-dependent activation of the TLR4/NF-κB signaling pathway. IL-33 also acts on CD8+ T cells and CD4+ T cells, leading to increased expression of IL-4, IL-5, and IL-13. Additionally, IL-33 stimulates mast cells, resulting in increased expression of IL-6, IL-1, IL-8, IL-13, CCL1, CXCL8, and TNF-α. Furthermore, IL-33 induces overexpression of MMP2 and MMP9 in macrophages
